MNXR178155: HYDG-RXN.c

Reaction: HYDG-MONOMER (MNXM527208) + PHOSPHO-HYDH (MNXM680532) = HYDH-MONOMER (MNXM527209) + PHOSPHO-HYDG (MNXM680531)
Not balanced or not checked.

The same reaction in each source database:
- ModelSEED rxn27934 (HYDG-RXN.c): HYDG-MONOMER + PHOSPHO-HYDH = HYDH-MONOMER + PHOSPHO-HYDG
